Relations of Homo sapiens CHMP7 in Comparative Toxicogenomics Database, through Pathway Commons

CHMP7 is affected by acrolein [PMID 32699268, 32845096]; all-trans-retinoic acid [PMID 33167477]; alpha-pinene [PMID 32699268]; aristolochic acid A [PMID 33212167]; benzo[a]pyrene [PMID 27901495]; bisphenol A [PMID 33376534]; cadmium atom [PMID 35301059]; cadmium dichloride [PMID 24527689]; caffeine [PMID 35688186]; doxorubicin [PMID 29803840]; ivermectin [PMID 32959892]; ochratoxin A [PMID 29098329]; ozone [PMID 32699268, 32845096]; volatile organic compound [PMID 32699268].